Reaction: H(+) (MNXM1) + H2O2 (MNXM732620) + 3-methyl-2-oxobutanoate (MNXM732866) = (S)-2-hydroxy-3-methylbutyric acid (MNXM731081) + O2 (MNXM735438)
Mass and charge balanced.
Compounds:
- H(+) (MNXM1; mnx:PROTON), H, charge 1, SMILES [H+]
- H2O2 (MNXM732620; chebi:16240), H2O2, charge 0, SMILES [H]OO[H]
- 3-methyl-2-oxobutanoate (MNXM732866; chebi:11851), C5H7O3, charge -1, SMILES CC(C)C(=O)C(=O)[O-]
- (S)-2-hydroxy-3-methylbutyric acid (MNXM731081; chebi:60631), C5H10O3, charge 0, SMILES CC(C)[C@H](O)C(=O)O
- O2 (MNXM735438; chebi:15379), O2, charge 0, SMILES O=O

The same reaction in each source database:
- SABIO-RK: O2 + (S)-2-Hydroxyisovalerate = H2O2 + alpha-Ketovaline

Names: (S)-2-hydroxy-acid oxidase
EC numbers: 1.1.3.15 ((S)-2-hydroxy-acid oxidase)
Source identifiers: SABIO-RK 9880
MetaNetX MNXR134083
